Organism: Francisella philomiragia subsp. philomiragia (strain ATCC 25017 / CCUG 19701 / FSC 153 / O#319-036)

Member: Elongation factor P, gene efp (Fphi_0764), UniProt B0TW77
  Location: Cytoplasm
  Function: Involved in peptide bond synthesis. Alleviates ribosome stalling that occurs when 3 or more consecutive Pro residues or the sequence PPG is present in a protein, possibly by augmenting the peptidyl transferase activity of the ribosome. Modification of Lys-34 is required for alleviation.
  Evidence for the pathway: by sequence model

Pathway: polypeptide chain elongation (protein biosynthesis) in Francisella philomiragia subsp. philomiragia (strain ATCC 25017 / CCUG 19701 / FSC 153 / O#319-036).
